ModelSEED biochemistry: compounds

a glycosylinositolphosphoceramide(44:0)-2 (cpd45286): formula C16H27NO16PR2, charge -1; SMILES *C(=O)N[C@@H](COP(=O)([O-])O[C@@H]1[C@H](O)[C@H](O)[C@@H](O)[C@H](O)[C@H]1OC1O[C@H](CO)[C@@H](O)[C@H](O)[C@H]1O)[C@@H](*)O; synonyms a GIPC(44:0)-2; MetaCyc GIPC-44-0-2s
a glycosylinositolphosphoceramide(36:1)-2 (cpd45287): formula C16H27NO16PR2, charge -1; SMILES *C(=O)N[C@@H](COP(=O)([O-])O[C@@H]1[C@H](O)[C@H](O)[C@@H](O)[C@H](O)[C@H]1OC1O[C@H](CO)[C@@H](O)[C@H](O)[C@H]1O)[C@@H](*)O; synonyms a GIPC(36:1)-2; MetaCyc GIPC-36-1-2s
a glycosylinositolphosphoceramide(42:1)-3 (cpd45288): formula C16H27NO16PR2, charge -1; SMILES *C(=O)N[C@@H](COP(=O)([O-])O[C@@H]1[C@H](O)[C@H](O)[C@@H](O)[C@H](O)[C@H]1OC1O[C@H](CO)[C@@H](O)[C@H](O)[C@H]1O)[C@@H](*)O; synonyms a GIPC(42:1)-3; MetaCyc GIPC-42-1-3s
a glycosylinositolphosphoceramide(46:2)-2 (cpd45289): formula C16H27NO16PR2, charge -1; SMILES *C(=O)N[C@@H](COP(=O)([O-])O[C@@H]1[C@H](O)[C@H](O)[C@@H](O)[C@H](O)[C@H]1OC1O[C@H](CO)[C@@H](O)[C@H](O)[C@H]1O)[C@@H](*)O; synonyms a GIPC(46:2)-2; MetaCyc GIPC-46-2-2s
a glycosylinositolphosphoceramide(42:0)-2 (cpd45290): formula C16H27NO16PR2, charge -1; SMILES *C(=O)N[C@@H](COP(=O)([O-])O[C@@H]1[C@H](O)[C@H](O)[C@@H](O)[C@H](O)[C@H]1OC1O[C@H](CO)[C@@H](O)[C@H](O)[C@H]1O)[C@@H](*)O; synonyms a GIPC(42:0)-2; MetaCyc GIPC-42-0-2s
a glycosylinositolphosphoceramide(46:0)-3 (cpd45291): formula C16H27NO16PR2, charge -1; SMILES *C(=O)N[C@@H](COP(=O)([O-])O[C@@H]1[C@H](O)[C@H](O)[C@@H](O)[C@H](O)[C@H]1OC1O[C@H](CO)[C@@H](O)[C@H](O)[C@H]1O)[C@@H](*)O; synonyms a GIPC(46:0)-3; MetaCyc GIPC-46-0-3s
a glycosylinositolphosphoceramide(40:1)-3 (cpd45292): formula C16H27NO16PR2, charge -1; SMILES *C(=O)N[C@@H](COP(=O)([O-])O[C@@H]1[C@H](O)[C@H](O)[C@@H](O)[C@H](O)[C@H]1OC1O[C@H](CO)[C@@H](O)[C@H](O)[C@H]1O)[C@@H](*)O; synonyms a GIPC(40:1)-3; MetaCyc GIPC-40-1-3s
a glycosylinositolphosphoceramide(44:2)-2 (cpd45293): formula C9H14NO9PR3, charge -1; SMILES *C(=O)NC(*)COP(=O)([O-])OC1C(*)C(O)C(O)C(O)C1O; synonyms a GIPC(44:2)-2; MetaCyc GIPC-44-2-2s
a glycosylinositolphosphoceramide(40:0)-2 (cpd45294): formula C16H27NO16PR2, charge -1; SMILES *C(=O)N[C@@H](COP(=O)([O-])O[C@@H]1[C@H](O)[C@H](O)[C@@H](O)[C@H](O)[C@H]1OC1O[C@H](CO)[C@@H](O)[C@H](O)[C@H]1O)[C@@H](*)O; synonyms a GIPC(40:0)-2; MetaCyc GIPC-40-0-2s
a glycosylinositolphosphoceramide(44:0)-3 (cpd45295): formula C16H27NO16PR2, charge -1; SMILES *C(=O)N[C@@H](COP(=O)([O-])O[C@@H]1[C@H](O)[C@H](O)[C@@H](O)[C@H](O)[C@H]1OC1O[C@H](CO)[C@@H](O)[C@H](O)[C@H]1O)[C@@H](*)O; synonyms a GIPC(44:0)-3; MetaCyc GIPC-44-0-3s
a glycosylinositolphosphoceramide(36:1)-3 (cpd45296): formula C16H27NO16PR2, charge -1; SMILES *C(=O)N[C@@H](COP(=O)([O-])O[C@@H]1[C@H](O)[C@H](O)[C@@H](O)[C@H](O)[C@H]1OC1O[C@H](CO)[C@@H](O)[C@H](O)[C@H]1O)[C@@H](*)O; synonyms a GIPC(36:1)-3; MetaCyc GIPC-36-1-3s
a glycosylinositolphosphoceramide(42:2)-2 (cpd45297): formula C16H27NO16PR2, charge -1; SMILES *C(=O)N[C@@H](COP(=O)([O-])O[C@@H]1[C@H](O)[C@H](O)[C@@H](O)[C@H](O)[C@H]1OC1O[C@H](CO)[C@@H](O)[C@H](O)[C@H]1O)[C@@H](*)O; synonyms a GIPC(42:2)-2; MetaCyc GIPC-42-2-2s
a glycosylinositolphosphoceramide(46:2)-3 (cpd45299): formula C16H27NO16PR2, charge -1; SMILES *C(=O)N[C@@H](COP(=O)([O-])O[C@@H]1[C@H](O)[C@H](O)[C@@H](O)[C@H](O)[C@H]1OC1O[C@H](CO)[C@@H](O)[C@H](O)[C@H]1O)[C@@H](*)O; synonyms a GIPC(46:2)-3; MetaCyc GIPC-46-2-3s
a glycosylinositolphosphoceramide(42:0)-3 (cpd45300): formula C16H27NO16PR2, charge -1; SMILES *C(=O)N[C@@H](COP(=O)([O-])O[C@@H]1[C@H](O)[C@H](O)[C@@H](O)[C@H](O)[C@H]1OC1O[C@H](CO)[C@@H](O)[C@H](O)[C@H]1O)[C@@H](*)O; synonyms a GIPC(42:0)-3; MetaCyc GIPC-42-0-3s
a glycosylinositolphosphoceramide(46:1)-2 (cpd45301): formula C16H27NO16PR2, charge -1; SMILES *C(=O)N[C@@H](COP(=O)([O-])O[C@@H]1[C@H](O)[C@H](O)[C@@H](O)[C@H](O)[C@H]1OC1O[C@H](CO)[C@@H](O)[C@H](O)[C@H]1O)[C@@H](*)O; synonyms a GIPC(46:1)-2; MetaCyc GIPC-46-1-2s
a glycosylinositolphosphoceramide(40:2)-2 (cpd45302): formula C16H27NO16PR2, charge -1; SMILES *C(=O)N[C@@H](COP(=O)([O-])O[C@@H]1[C@H](O)[C@H](O)[C@@H](O)[C@H](O)[C@H]1OC1O[C@H](CO)[C@@H](O)[C@H](O)[C@H]1O)[C@@H](*)O; synonyms a GIPC(40:2)-2; MetaCyc GIPC-40-2-2s
a glycosylinositolphosphoceramide(44:2)-3 (cpd45303): formula C16H27NO16PR2, charge -1; SMILES *C(=O)N[C@@H](COP(=O)([O-])O[C@@H]1[C@H](O)[C@H](O)[C@@H](O)[C@H](O)[C@H]1OC1O[C@H](CO)[C@@H](O)[C@H](O)[C@H]1O)[C@@H](*)O; synonyms a GIPC(44:2)-3; MetaCyc GIPC-44-2-3s
a glycosylinositolphosphoceramide(40:0)-3 (cpd45304): formula C16H27NO16PR2, charge -1; SMILES *C(=O)N[C@@H](COP(=O)([O-])O[C@@H]1[C@H](O)[C@H](O)[C@@H](O)[C@H](O)[C@H]1OC1O[C@H](CO)[C@@H](O)[C@H](O)[C@H]1O)[C@@H](*)O; synonyms a GIPC(40:0)-3; MetaCyc GIPC-40-0-3s
a glycosylinositolphosphoceramide(44:1)-2 (cpd45305): formula C16H27NO16PR2, charge -1; SMILES *C(=O)N[C@@H](COP(=O)([O-])O[C@@H]1[C@H](O)[C@H](O)[C@@H](O)[C@H](O)[C@H]1OC1O[C@H](CO)[C@@H](O)[C@H](O)[C@H]1O)[C@@H](*)O; synonyms a GIPC(44:1)-2; MetaCyc GIPC-44-1-2s
a glycosylinositolphosphoceramide(38:1)-2 (cpd45306): formula C16H27NO16PR2, charge -1; SMILES *C(=O)N[C@@H](COP(=O)([O-])O[C@@H]1[C@H](O)[C@H](O)[C@@H](O)[C@H](O)[C@H]1OC1O[C@H](CO)[C@@H](O)[C@H](O)[C@H]1O)[C@@H](*)O; synonyms a GIPC(38:1)-2; MetaCyc GIPC-38-1-2s
a ceramide AP (cpd45309): formula C6H11NO5R2, charge 0; SMILES *C(=O)C(O)N[C@@H](CO)[C@H](O)[C@@H](*)O; synonyms a Cer 6; a ceramide 6; MetaCyc Ceramide-AP
an N-(stearoyl)-sphingoid base (cpd45310): formula C21H42NO3R, charge 0; SMILES *[C@@H](O)[C@H](CO)NC(=O)CCCCCCCCCCCCCCCCC; synonyms a C18 ceramide; MetaCyc CPD-22070; reaction: strcoa + Sphingoids <=> CoA + H+ + an N-(stearoyl)-sphingoid base (rxn57093)
an N-(palmitoyl)-sphingoid base (cpd45311): formula C19H38NO3R, charge 0; SMILES *[C@@H](O)[C@H](CO)NC(=O)CCCCCCCCCCCCCCC; synonyms a C16 ceramide; MetaCyc C16-Ceramides; reaction: Palmitoyl-CoA + Sphingoids <=> CoA + H+ + an N-(palmitoyl)-sphingoid base (rxn58900)
a (4E,8Z)-4-sphinga-4,8-dienine ceramide (cpd45312): formula C19H34NO3R, charge 0; SMILES *C(=O)N[C@@H](CO)[C@H](O)/C=C/CC/C=C\CCCCCCCCC; MetaCyc Sphinga-4E-8Z-dienine-Ceramides; reaction: ACYL-COA + sphinga-(4E,8Z)-dienine <=> CoA + H+ + a (4E,8Z)-4-sphinga-4,8-dienine ceramide (rxn60193)
an N-(stearoyl)-sphinga-4,8-dienine (cpd45313): formula C36H69NO3, charge 0, mass 563.946; SMILES CCCCCCCCCC=CCC/C=C/[C@@H](O)[C@H](CO)NC(=O)CCCCCCCCCCCCCCCCC; InChIKey WNPWDGNHTKGEDS-OXRDPWHPSA-N; synonyms a 4,8-sphingadienine-18:0; a 4,8-sphingadienine-18:0, ceramide; a 4,8-sphingadienine-octadecanoate; a 4,8-sphingadienine-octadecanoic acid; a 4,8-sphingadienine-stearic acid; a sphinga-4,8-dienine-18:0-ceramide; an N-(octadecanoyl)-sphinga-4,8-dienine; an N-octadecanoyl-4,8-sphingadienine; MetaCyc Sphinga-4-8-dienine-18-O-Ceramides
a phycobilin (cpd45314): MetaCyc Phycobilins
a phytochromobilin (cpd45315): formula C33H34N4O6, charge -2, mass 582.655; SMILES C=CC1=C(C)/C(=C/C2=N/C(=C\c3[nH]c(/C=C4\NC(=O)[C@H](C)\C4=C/C)c(C)c3CCC(=O)[O-])C(CCC(=O)[O-])=C2C)NC1=O; InChIKey DKMLMZVDTGOEGU-UAWLBFNISA-L; MetaCyc Phytochromobilins
N-(icos-10-enoyl)-4-hydroxysphing-8-enine (cpd45316): formula C38H73NO4, charge 0, mass 607.999; SMILES CCCCCCCCCC=CCCC[C@@H](O)[C@@H](O)[C@H](CO)NC(=O)CCCCCCCC/C=C\CCCCCCCCC; InChIKey AQLOWDPGXBUYOU-WXBWHESOSA-N; synonyms 4-hydroxy-8-sphingenine-20:1 ceramide; 4-hydroxysphing-8-enine-20:1 ceramide; MetaCyc 4-Hydroxysphing-8-enine-20-1-Ceramides
a 4-hydroxysphing-8-enine-22:0 ceramide (cpd45317): formula C40H79NO4, charge 0, mass 638.068; SMILES CCCCCCCCCC=CCCC[C@@H](O)[C@@H](O)[C@H](CO)NC(=O)CCCCCCCCCCCCCCCCCCCCC; InChIKey NKJMWDBSQFISEX-HIERITDVSA-N; synonyms 4-hydroxy-8-sphingenine-22:0 ceramide; 4-hydroxy-8-sphingenine-docosanoic acid ceramide; MetaCyc 4-Hydroxysphing-8-enine-22-0-Ceramides
a 4-hydroxysphing-8-enine-26:0 ceramide (cpd45318): formula C44H87NO4, charge 0, mass 694.176; SMILES CCCCCCCCCC=CCCC[C@@H](O)[C@@H](O)[C@H](CO)NC(=O)CCCCCCCCCCCCCCCCCCCCCCCCC; InChIKey BNTSRXHBAPIDEL-KZRDWULCSA-N; synonyms 4-hydroxy-8-sphingenine-26:0 ceramide; 4-hydroxy-8-sphingenine-hexacosanoic acid ceramide; MetaCyc 4-Hydroxysphing-8-enine-26-0-Ceramides
a ceramide NS (cpd45319): formula C7H11NO3R2, charge 0; SMILES */C=C/[C@@H](O)[C@H](CO)NC(=O)C*; synonyms a Cer 2; a ceramide 2; MetaCyc Ceramide-NS
a ceramide NdS (cpd45320): formula C7H13NO3R2, charge 0; SMILES *CC[C@@H](O)[C@H](CO)NC(=O)C*; synonyms a Cer 10; a ceramide 10; MetaCyc Ceramide-NdS
a ceramide AH (cpd45321): formula C8H14NO5R2, charge 1; SMILES *C(=O)C(O)[NH2+][C@@H](CO)[C@H](O)/C=C/[C@@H](*)O; synonyms a Cer 7; a ceramide 7; MetaCyc Ceramide-AH
a ceramide NH (cpd45322): formula C8H15NO4R2, charge 0; SMILES *CC(=O)N[C@@H](CO)[C@H](O)CC[C@@H](*)O; synonyms a Cer 8; a ceramide 8; MetaCyc Ceramide-NH
a glycodiaosylceramide (cpd45324): synonyms a ceramide dihexoside; MetaCyc Glycodiaosylceramides
a sphing-8(E)-enine-ceramide (cpd45325): formula C19H36NO3R, charge 0; SMILES *C(=O)N[C@@H](CO)[C@H](O)CCCC/C=C/CCCCCCCCC; MetaCyc Sphing-8E-enine-ceramides
a sphing-8(Z)-enine-ceramide (cpd45327): formula C19H36NO3R, charge 0; SMILES *C(=O)N[C@@H](CO)[C@H](O)CCCC/C=C\CCCCCCCCC; MetaCyc Sphing-8Z-enine-ceramides
an N-terminal N-methyl-L-phenylalanyl-[type IV prepilin] (cpd45331): formula C10H13NOR, charge 1; SMILES *C(=O)[C@H](Cc1ccccc1)[NH2+]C; MetaCyc N-methyl-Phe-Type-IV-Prepillins; reaction: S-Adenosyl-L-methionine + Cleaved-Type-IV-Prepillins <=> S-Adenosyl-homocysteine + H+ + an N-terminal N-methyl-L-phenylalanyl-[type IV prepilin] (rxn59058)
a thiazinotrienomycin (cpd45333): MetaCyc Thiazinotrienomycins
a trienomycin (cpd45334): MetaCyc Trienomycins
a [protein]-beta-GlcNAc-(1->3)-alpha-L-Fuc-(L-serine/L-threonine) (cpd45335): formula C17H28N2O11R3, charge 1; SMILES *[NH2+][C@H](C(*)=O)C(*)O[C@@H]1O[C@@H](C)[C@@H](O)[C@@H](O[C@H]2O[C@H](CO)[C@@H](O)[C@H](O)[C@H]2NC(C)=O)[C@@H]1O; synonyms a [protein]-N-acetyl-beta-glucosaminyl-(1->3)-alpha-L-fucosyl-(L-serine/L-threonine); MetaCyc GlcNAC-beta13-Fucosyl-proteins
a [protein]-L-histidyl-(5')phosphonato-AACA-[mRNA] (cpd45338): formula C45H51N21O34P7R3, charge -6; SMILES *[NH2+][C@@H](Cc1cn(P(=O)([O-])OP(=O)([O-])OP(=O)([O-])OC[C@H]2O[C@@H](n3cnc4c(N)ncnc43)[C@H](O)[C@@H]2OP(=O)([O-])OC[C@H]2O[C@@H](n3cnc4c(N)ncnc43)[C@H](O)[C@@H]2OP(=O)([O-])OC[C@H]2O[C@@H](n3ccc(N)nc3=O)[C@H](O)[C@@H]2OP(=O)([O-])OC[C@H]2O[C@@H](n3cnc4c(N)ncnc43)[C@H](O)[C@@H]2OP(*)(=O)[O-])cn1)C(*)=O; MetaCyc Protein-His-pppAACA-mRNAs; reaction: H2O + GDP + H+ + a [protein]-L-histidyl-(5')phosphonato-AACA-[mRNA] <=> PPi + Protein-Histidines + a 5'-(5'-triphosphoguanosine)-AACA-[mRNA] (rxn60434)
an [elongation factor P]-N-(beta-L-rhamnosyl)-L-arginine (cpd45339): formula C12H24N4O5R2, charge 2; SMILES *[NH2+][C@@H](CCC[NH+]=C(N)N[C@H]1O[C@@H](C)[C@H](O)[C@@H](O)[C@H]1O)C(*)=O; MetaCyc Rha-EF-P-L-arginine; reaction: dTDP-rhamnose + Cytochrome-c-arginines <=> H+ + dTDP + an [elongation factor P]-N-(beta-L-rhamnosyl)-L-arginine (rxn58449)
UDP-L-arabinofuranose (cpd45341): formula C14H20N2O16P2, charge -2, mass 534.263; SMILES O=c1ccn([C@@H]2O[C@H](COP(=O)([O-])OP(=O)([O-])OC3O[C@@H](CO)[C@H](O)[C@H]3O)[C@@H](O)[C@H]2O)c(=O)[nH]1; InChIKey QGNZSCRNMXQWNR-OKQNPRBNSA-L; MetaCyc UDP-L-arabinofuranose
an O-(5'-adenylyl)-L-serine/L-threonine-[protein] (cpd45344): formula C13H16N6O8PR3, charge 0; SMILES *[NH2+][C@H](C(*)=O)C(*)OP(=O)([O-])OC[C@H]1O[C@@H](n2cnc3c(N)ncnc32)[C@H](O)[C@@H]1O; synonyms a [protein] (L-serine/L-threonine) adenylate; MetaCyc Protein-Ser-or-Thr-adenylate; reaction: ATP + Protein-L-serine-or-L-threonine <=> PPi + an O-(5'-adenylyl)-L-serine/L-threonine-[protein] (rxn57432)
a glycerol dibiphytanyl glycerol tetraether (cpd45348): formula C6H12O6R2, charge 0; SMILES OC[C@@H]1CO*O[C@H](CO)CO*O1; synonyms a caldarchaeol; an isoprenoid GDGT; an isoprenoid glycerol dialkyl glycerol tetraether; MetaCyc Isoprenoid-GDGTs
a branched glycerol dialkyl glycerol tetraether (cpd45349): formula C6H12O6R2, charge 0; SMILES OC[C@H]1CO*O[C@@H](CO)CO*O1; synonyms a branched GDGT; brGDGT; MetaCyc Branched-GDGTs